MNP1 (SGD:S000003036)
Organism: Saccharomyces cerevisiae S288C
Type: Gene Ontology causal activity model

Annotated activities:
- MNP1 acts in mitochondrial translation [curator inference: PMID 24675956]
- MNP1 has structural constituent of ribosome [direct assay: PMID 24675956]
Other statements:
- MNP1 (located in mitochondrial nucleoid) [direct assay: PMID 15221522]
- MNP1 (located in mitochondrion) [high throughput direct assay: PMID 16823961]
- MNP1 (part of mitochondrial large ribosomal subunit) [direct assay: PMID 24675956]